Dehydroepiandrosterone
Rattus norvegicus, Comparative Toxicogenomics Database, MeSH D003687

Dehydroepiandrosterone results in increased expression of mRNA:
- Acox1, Acsl1, Akr1c14, Bad, mt-Co1, mt-Co3, Cyp3a23-3a1, Cyp4a1, Cyp4a3, Ehhadh, Hadhb, Plcg2, Rb1 (PMID 16940010)
- Adrb3, Ppargc1a, Ucp1, Ucp3 (PMID 12659879)
- Cyba, Olr1, Tlr4 (PMID 27634381)
- Cyp4a1, Ppara, Ppp2ca (PMID 18079279)

Dehydroepiandrosterone results in decreased expression of mRNA:
- Akr1c14, Cdc20, Dbnl, Mapk6, Orm1, Psme1, Rab38, Rnpep, Rpl41, Sod2, Top2b (PMID 16940010)
- Ucp1, Ucp2, Ucp3 (PMID 12659879)

Dehydroepiandrosterone results in increased expression of protein:
- Cyba, Il1b, Il6, Ins1, Olr1, Tlr4, Tnf (PMID 27634381)
- Bcl2, Bcl2l1 (PMID 16407456)
- Cdkn1a, Cdkn2a (PMID 16457693)
- Bax (PMID 21062263)
- Ppara (PMID 18079279)
- Ucp1 (PMID 12659879)

Dehydroepiandrosterone results in decreased expression of protein:
- Ins1, Lep (PMID 12659879)
- Bcl2 (PMID 21062263)

Dehydroepiandrosterone results in increased activity of protein:
- Cat (PMID 8929588)
- Ppara (PMID 18079279)

Dehydroepiandrosterone results in decreased phosphorylation of protein:
- Irs1 (PMID 27634381)
- Ppara (PMID 18079279)

Dehydroepiandrosterone affects the expression of mRNA:
- Akr1c14 (PMID 16940010)

Dehydroepiandrosterone binds to protein:
- Ar (PMID 14565775)

Dehydroepiandrosterone affects the localization of protein:
- Rela (PMID 27634381)

Dehydroepiandrosterone results in increased phosphorylation of protein:
- Src (PMID 16407456)

Dehydroepiandrosterone results in decreased activity of protein:
- Xdh (PMID 8373410)

Interactions in context:
- AKR1C18 protein affects the metabolism of Dehydroepiandrosterone (PMID 15261307)
- Dexamethasone inhibits the reaction [Dehydroepiandrosterone results in increased expression of BCL2 protein] (PMID 16407456)
- Dihydrotestosterone inhibits the reaction [Dehydroepiandrosterone results in increased expression of BCL2 protein] (PMID 16407456)
- Pertussis Toxin inhibits the reaction [Dehydroepiandrosterone results in increased expression of BCL2 protein] (PMID 16407456)
- Dexamethasone inhibits the reaction [Dehydroepiandrosterone results in increased expression of BCL2L1 protein] (PMID 16407456)
- Dihydrotestosterone inhibits the reaction [Dehydroepiandrosterone results in increased expression of BCL2L1 protein] (PMID 16407456)
- Pertussis Toxin inhibits the reaction [Dehydroepiandrosterone results in increased expression of BCL2L1 protein] (PMID 16407456)
- Metformin affects the reaction [Dehydroepiandrosterone results in increased expression of CYBA protein] (PMID 27634381)
- Metformin inhibits the reaction [Dehydroepiandrosterone results in increased expression of CYBA mRNA] (PMID 27634381)
- Quercetin affects the reaction [Dehydroepiandrosterone results in increased expression of CYBA protein] (PMID 27634381)
- Quercetin inhibits the reaction [Dehydroepiandrosterone results in increased expression of CYBA mRNA] (PMID 27634381)
- CYP17A1 protein affects the chemical synthesis of Dehydroepiandrosterone (PMID 15934942)
- CYP17A1 protein affects the metabolism of Dehydroepiandrosterone (PMID 15261307)
- Okadaic Acid inhibits the reaction [Dehydroepiandrosterone results in increased expression of CYP4A1 mRNA] (PMID 18079279)
- HSD3B1 protein affects the metabolism of Dehydroepiandrosterone (PMID 15261307)
- Metformin inhibits the reaction [Dehydroepiandrosterone results in increased expression of IL1B protein] (PMID 27634381)
- Quercetin inhibits the reaction [Dehydroepiandrosterone results in increased expression of IL1B protein] (PMID 27634381)
- Metformin inhibits the reaction [Dehydroepiandrosterone results in increased expression of IL6 protein] (PMID 27634381)
- Quercetin inhibits the reaction [Dehydroepiandrosterone results in increased expression of IL6 protein] (PMID 27634381)
- Metformin inhibits the reaction [Dehydroepiandrosterone results in increased expression of INS1 protein] (PMID 27634381)
- Quercetin inhibits the reaction [Dehydroepiandrosterone results in increased expression of INS1 protein] (PMID 27634381)
- Metformin inhibits the reaction [Dehydroepiandrosterone results in decreased phosphorylation of IRS1 protein] (PMID 27634381)
- Quercetin inhibits the reaction [Dehydroepiandrosterone results in decreased phosphorylation of IRS1 protein] (PMID 27634381)
- Metformin affects the reaction [Dehydroepiandrosterone results in increased expression of OLR1 protein] (PMID 27634381)
- Metformin inhibits the reaction [Dehydroepiandrosterone results in increased expression of OLR1 mRNA] (PMID 27634381)
- Quercetin affects the reaction [Dehydroepiandrosterone results in increased expression of OLR1 protein] (PMID 27634381)
- Quercetin inhibits the reaction [Dehydroepiandrosterone results in increased expression of OLR1 mRNA] (PMID 27634381)
- [Dehydroepiandrosterone results in increased expression of PPP2CA mRNA] which results in decreased phosphorylation of PPARA protein (PMID 18079279)
- Okadaic Acid inhibits the reaction [Dehydroepiandrosterone results in decreased phosphorylation of PPARA protein] (PMID 18079279)
- Okadaic Acid inhibits the reaction [Dehydroepiandrosterone results in increased activity of PPARA protein] (PMID 18079279)
- Metformin inhibits the reaction [Dehydroepiandrosterone affects the localization of RELA protein] (PMID 27634381)
- Quercetin inhibits the reaction [Dehydroepiandrosterone affects the localization of RELA protein] (PMID 27634381)
- Dihydrotestosterone inhibits the reaction [Dehydroepiandrosterone results in increased phosphorylation of SRC protein] (PMID 16407456)
- Pertussis Toxin inhibits the reaction [Dehydroepiandrosterone results in increased phosphorylation of SRC protein] (PMID 16407456)
- SRD5A1 protein affects the metabolism of Dehydroepiandrosterone (PMID 15261307)
- Metformin affects the reaction [Dehydroepiandrosterone results in increased expression of TLR4 protein] (PMID 27634381)
- Metformin inhibits the reaction [Dehydroepiandrosterone results in increased expression of TLR4 mRNA] (PMID 27634381)
- Quercetin affects the reaction [Dehydroepiandrosterone results in increased expression of TLR4 protein] (PMID 27634381)
- Quercetin inhibits the reaction [Dehydroepiandrosterone results in increased expression of TLR4 mRNA] (PMID 27634381)
- Metformin inhibits the reaction [Dehydroepiandrosterone results in increased expression of TNF protein] (PMID 27634381)
- Quercetin inhibits the reaction [Dehydroepiandrosterone results in increased expression of TNF protein] (PMID 27634381)

Effects on cell and tissue processes:
- Dehydroepiandrosterone results in decreased behavioral response to pain, in Lower Extremity (PMID 17720801)
- Dehydroepiandrosterone results in increased behavioral response to pain, in Lower Extremity (PMID 17720801)
- N-(2-(3,4-Dichlorphenyl)ethyl)-N,N',N'-trimethyl-1,2-ethandiamin inhibits the reaction [Dehydroepiandrosterone results in increased behavioral response to pain], in Lower Extremity (PMID 17720801)
- Dehydroepiandrosterone results in decreased detection of mechanical stimulus involved in sensory perception of pain, in Lower Extremity (PMID 17720801)
- Dehydroepiandrosterone results in increased detection of mechanical stimulus involved in sensory perception of pain, in Lower Extremity (PMID 17720801)
- N-(2-(3,4-Dichlorphenyl)ethyl)-N,N',N'-trimethyl-1,2-ethandiamin inhibits the reaction [Dehydroepiandrosterone results in increased detection of mechanical stimulus involved in sensory perception of pain], in Lower Extremity (PMID 17720801)
- Dehydroepiandrosterone results in decreased detection of temperature stimulus involved in sensory perception of pain, in Lower Extremity (PMID 17720801)
- Dehydroepiandrosterone results in increased detection of temperature stimulus involved in sensory perception of pain, in Lower Extremity (PMID 17720801)
- N-(2-(3,4-Dichlorphenyl)ethyl)-N,N',N'-trimethyl-1,2-ethandiamin inhibits the reaction [Dehydroepiandrosterone results in increased detection of temperature stimulus involved in sensory perception of pain], in Lower Extremity (PMID 17720801)
- Dehydroepiandrosterone affects eating behavior (PMID 12659879)
- Dehydroepiandrosterone affects estrous cycle (PMID 27634381)
- Metformin inhibits the reaction [Dehydroepiandrosterone affects estrous cycle] (PMID 27634381)
- Quercetin inhibits the reaction [Dehydroepiandrosterone affects estrous cycle] (PMID 27634381)
- [Dexamethasone results in increased hepatocyte differentiation] which results in increased sulfation of Dehydroepiandrosterone, in Hepatocytes, Cell Line (PMID 26739637)
- alpha-Tocopherol affects the reaction [Dehydroepiandrosterone results in increased membrane lipid catabolic process], in Microsomes, Liver (PMID 9175849)
- alpha-Tocopherol affects the reaction [Dehydroepiandrosterone results in increased membrane lipid catabolic process], in Mitochondria, Liver (PMID 9175849)
- Dehydroepiandrosterone results in increased membrane lipid catabolic process, in Microsomes, Liver (PMID 9175849)
- Dehydroepiandrosterone results in increased membrane lipid catabolic process, in Mitochondria, Liver (PMID 9175849)
- Dehydroepiandrosterone results in increased membrane lipid catabolic process, in Heart (PMID 8929588)
- Vitamin E inhibits the reaction [Dehydroepiandrosterone results in increased membrane lipid catabolic process], in Heart (PMID 8929588)
- Dehydroepiandrosterone results in increased response to oxidative stress, in Heart (PMID 8929588)
- [Atorvastatin results in decreased steroid biosynthetic process] which results in decreased abundance of Dehydroepiandrosterone, in Adrenal Glands (PMID 29574565)
- [Atorvastatin results in decreased steroid biosynthetic process] which results in decreased abundance of Dehydroepiandrosterone, in Brain (PMID 29574565)
- [ammonium 2,3,3,3-tetrafluoro-2-(heptafluoropropoxy)-propanoate affects steroid metabolic process] which results in decreased abundance of Dehydroepiandrosterone, in Liver (PMID 38583503)
- alpha-Tocopherol inhibits the reaction [[Mercuric Chloride affects testosterone biosynthetic process] which results in decreased abundance of Dehydroepiandrosterone], in Serum (PMID 32134168)
- Dehydroepiandrosterone affects testosterone biosynthetic process, in Serum (PMID 39332622)
- [Dehydroepiandrosterone affects testosterone biosynthetic process] which results in increased abundance of Dihydrotestosterone, in Serum (PMID 39332622)
- [Dehydroepiandrosterone affects testosterone biosynthetic process] which results in increased abundance of Testosterone, in Serum (PMID 39332622)
- [Mercuric Chloride affects testosterone biosynthetic process] which results in decreased abundance of Dehydroepiandrosterone, in Serum (PMID 32134168)
